Candidate Homo sapiens genes, from OCR of the figure and alias matching: PICALM, SNX9, HIP1, BIN1, VAMP4, NSF, RABGEF1, ARF1, VAMP2, EEA1, YKT6, CAT, GCC2, VAMP7, VAMP8, PREB, RILP

Caption: “Clathrin-coated vesicle cycle” pathway was enriched in both sexes. Red circles are SNO proteins in female. Gray circles are SNO proteins in male. Black circles are SNO proteins in both female and male groups.
Paper: Sex Differences in Biological Processes and Nitrergic Signaling in Mouse Brain. Igor Khaliulin, et al. Biomedicines. 2020 May;8(5):124. PMC7277573, Figure 3
Pathway figure: “Clathrin-coated vesicle cycle” pathway was enriched in both sexes
